A drug group

Class
  Antidiabetic agent
  DG01636  Insulin preparation

This drug group is Insulin analog, fast-acting.
KEGG drug group DG01796

Members
  D04477  Insulin lispro (USP/INN); Insulin lispro (genetical recombination) (JAN); Insulin lispro (genetical recombination) [Insulin lispro Biosimilar 1] (JAN)  <JP/US>
  D04475  Insulin aspart (USP/INN); Insulin aspart (genetical recombination) (JP18); Insulin aspart (genetical recombination) [Insulin aspart biosimilar 1] (JAN)  <JP/US>
  D04540  Insulin glulisine (USAN/INN); Insulin glulisine (genetical recombination) (JAN)  <JP/US>
